3-oxosphinganine + octanoyl-CoA = N-octanoyl-3-oxosphinganine + CoA + H(+)
Rhea reaction RHEA:70367

Left side:
- 3-oxosphinganine [3-dehydrosphinganinium(1+)]: CHEBI:58299; formula C18H38NO2, charge 1; SMILES CCCCCCCCCCCCCCCC(=O)[C@@H]([NH3+])CO
- octanoyl-CoA [octanoyl-CoA(4−)]: CHEBI:57386; formula C29H46N7O17P3S, charge -4; SMILES CCCCCCCC(=O)SCCNC(=O)CCNC(=O)[C@H](O)C(C)(C)COP(=O)([O-])OP(=O)([O-])OC[C@H]1O[C@@H](n2cnc3c(N)ncnc32)[C@H](O)[C@@H]1OP(=O)([O-])[O-]
Right side:
- N-octanoyl-3-oxosphinganine [N-octanoyl-3-ketodihydrosphingosine]: CHEBI:189539; formula C26H51NO3, charge 0; SMILES CCCCCCCCCCCCCCCC(=O)[C@H](CO)NC(=O)CCCCCCC
- CoA [coenzyme A(4−)]: CHEBI:57287; formula C21H32N7O16P3S, charge -4; SMILES CC(C)(COP(=O)([O-])OP(=O)([O-])OC[C@H]1O[C@@H](n2cnc3c(N)ncnc32)[C@H](O)[C@@H]1OP(=O)([O-])[O-])[C@@H](O)C(=O)NCCC(=O)NCCS
- H(+) [hydron]: CHEBI:15378; formula H, charge 1; SMILES [H+]
Reaction SMILES (left to right): CCCCCCCCCCCCCCCC(=O)[C@@H]([NH3+])CO.CCCCCCCC(=O)SCCNC(=O)CCNC(=O)[C@H](O)C(C)(C)COP(=O)([O-])OP(=O)([O-])OC[C@H]1O[C@@H](N2C=NC3=C2N=CN=C3N)[C@H](O)[C@@H]1OP(=O)([O-])[O-]>>CCCCCCCCCCCCCCCC(=O)[C@H](CO)NC(=O)CCCCCCC.CC(C)(COP(=O)([O-])OP(=O)([O-])OC[C@H]1O[C@@H](N2C=NC3=C2N=CN=C3N)[C@H](O)[C@@H]1OP(=O)([O-])[O-])[C@@H](O)C(=O)NCCC(=O)NCCS.[H+]
Status: approved, chemically balanced.
Specific form of: 3-oxosphinganine + a fatty acyl-CoA = N-acyl-3-oxosphinganine + CoA + H(+) (RHEA:70359)

Enzymes curated in Swiss-Prot (1 proteins, 1 organisms):
- Caulobacter vibrioides (strain NA1000 / CB15N) (Caulobacter crescentus): bcerS, Bacterial ceramide synthase (A0A0H3C8X0; physiological direction left-to-right; experimental; PMID:34969973)

Literature: PMID:34969973
